Text mining of the figure suggests these Homo sapiens genes: TNF, TRADD, TRAF2, TRAF5, CYLD, RIPK1, TAB2, TAB1, RIPK3, FADD, MLKL, UNK

Caption: Schematic overview of the mechanisms and cell fate decisions’ crosstalk underlying necroptosis induction. See the text for further details on the pathway. Calcium (Ca2+), cellular inhibitor of apoptosis protein 1/2 (cIAP1/2), cylindromatosis (CYLD), death receptor (DR), damage-associated molecular patterns (DAMPs), extracellular signal-regulated kinases (ERK), endosomal sorting complexes required for transport III (ESCRT-III), fas associated via death domain (FADD), FAS ligand (FASL), FLICE-like inhibitory protein (FLIPL), interferon receptor (IFNR), IκB kinase α/β (IKKα/β), c-Jun N-terminal kinase (JNK), linear ubiquitin chain assembly complex (LUBAC), mixed lineage kinase domain like pseudokinase (MLKL), NF-κB essential modulator (NEMO), nuclear factor kappa-light-chain-enhancer of activated B-cells (NF-κB), receptor-interacting serine/threonine-protein kinase 1/3 (RIPK1/3), TAK-1 binding protein 1/2 (TAB1/2), transforming growth factor-β-activated kinase 1/2 (TAK), t-cell receptor (TCR), toll-like receptor (TLR), tumor necrosis factor (TNF), tumor necrosis factor receptor 1 (TNFR1), TNF receptor type1-associated death domain (TRADD), TNF receptor associated factor 2/5 (TRAF2/5), TNF-related apoptosis-inducing ligand (TRAIL), toll/il-1 receptor domain-containing adaptor inducing interferon-β (TRIF), ubiquitinated (Ub).
Paper: Necroptosis in Immuno-Oncology and Cancer Immunotherapy. Jenny Sprooten, et al. Cells. 2020 Aug;9(8):1823. PMC7464343, F2
Pathway figure: The mechanisms and cell fate decisions’ crosstalk underlying necroptosis induction
